meis1b (ZFIN:ZDB-GENE-020122-1)
GO-CAM causal activity model. Organism: Danio rerio.

Annotated activities:
- meis1b acts causally upstream of or within embryonic viscerocranium morphogenesis [mutant phenotype: PMID 23559552]
- meis1b acts causally upstream of or within embryonic retina morphogenesis in camera-type eye [mutant phenotype: PMID 20809932]
- meis1b acts causally upstream of or within heart looping [mutant phenotype: PMID 18656453]
- meis1b acts causally upstream of or within definitive hemopoiesis [genetic interaction: PMID 24448023]
- meis1b acts causally upstream of or within endothelial cell development [mutant phenotype: PMID 18656453]
- meis1b acts causally upstream of or within primitive hemopoiesis [genetic interaction: PMID 24448023]
- meis1b acts causally upstream of or within artery morphogenesis [mutant phenotype: PMID 18656453]
- meis1b acts causally upstream of or within protein stabilization [physical interaction: PMID 11684652]
- meis1b acts causally upstream of or within angiogenesis [mutant phenotype: PMID 18656453]
- meis1b acts causally upstream of or within embryonic pattern specification [mutant phenotype: PMID 20809932]
- meis1b acts causally upstream of or within vasculature development [genetic interaction: PMID 24448023]
- meis1b acts causally upstream of or within G1/S transition of mitotic cell cycle [mutant phenotype: PMID 18216175]
- meis1b has protein binding; input pbx4 [physical interaction: PMID 11684652]